Organism: Escherichia coli K-12 MG1655
Source: ECMDB

Proteins:
ATP-dependent DNA helicase recG (recG, b3652, P24230); Crossover junction endodeoxyribonuclease ruvC (ruvC, b1863, P0A814); DNA repair protein RecO (recO, b2565, P0A7H3); DNA replication and repair protein RecF (recF, b3700, P0A7H0); Exodeoxyribonuclease V alpha chain (recD, b2819, P04993); Exodeoxyribonuclease V beta chain (recB, b2820, P08394); Exodeoxyribonuclease V gamma chain (recC, b2822, P07648); Holliday junction ATP-dependent DNA helicase ruvA (ruvA, b1861, P0A809); Holliday junction ATP-dependent DNA helicase ruvB (ruvB, b1860, P0A812); Primosomal protein 1 (dnaT, b4362, P0A8J2); Primosomal protein N' (priA, b3935, P17888); Primosomal replication protein N'' (priC, b0467, P23862); Primosomal replication protein n (priB, b4201, P07013); Protein RecA (recA, b2699, P0A7G6); Recombination protein RecR (recR, b0472, P0A7H6)

Metabolites:
ADP; Adenosine triphosphate; Phosphate; Water

Pathway: Homologous recombination (eco03440)